Reaction: hydrogencarbonate [side 1] + leukotriene C4 [side 2] + S-glutathionyl-ethacrynic-acid [side 1] = hydrogencarbonate [side 2] + leukotriene C4 [side 1] + S-glutathionyl-ethacrynic-acid [side 2]
Mass and charge balanced. Transport between compartments.
Compounds:
- hydrogencarbonate (MNXM1094693; chebi:17544), CHO3, charge -1, SMILES [H]OC(=O)[O-]
- leukotriene C4 (MNXM1371560; chebi:57973), C30H45N3O9S, charge -2, SMILES CCCCC/C=C\C/C=C\C=C\C=C\[C@@H](SC[C@H](NC(=O)CC[C@H]([NH3+])C(=O)[O-])C(=O)NCC(=O)[O-])[C@@H](O)CCCC(=O)[O-]
- S-glutathionyl-ethacrynic-acid (MNXM162248; biggM:HC02201), C23H27Cl2N3O9S, charge 0, SMILES C=C(CC)C(=O)C1=C(Cl)C(Cl)=C(OCC(=O)SC[C@H](NC(=O)CC[C@H](N)C(=O)O)C(=O)NCC(=O)O)C=C1

The same reaction in each source database:
- BiGG: Bicarbonate [extracellular] + Leukotriene C4 ER [cytosol] + S-glutathionyl-ethacrynic-acid [extracellular] = Bicarbonate [cytosol] + Leukotriene C4 ER [extracellular] + S-glutathionyl-ethacrynic-acid [cytosol]

Names: Resistance-Nodulation-Cell Division (RND)
EC numbers: 2.A.60.1.5
Source identifiers: BiGG r2223
MetaNetX MNXR106120
